Tamoxifen (part 1 of 2)
Mus musculus, Comparative Toxicogenomics Database, MeSH D013629

Tamoxifen affects the expression of mRNA:
- Aatf, Abcb1a, Abcc1, Abcc3, Abcf2, Abhd12, Abhd14b, Abhd4, Abhd6, Abi3, Abl1, Abtb1, Acadm, Acadsb, Acat2, Acot3, Acp1, Acrbp, Acrv1, Acsbg1, Acsl1, Acsm2, Acta2, Actc1, Actr2, Actr3, Actr8, Ada, Adam17, Adam18, Adam9, Adamtsl4, Adat2, Adcy6, Adcy7, Adh1, Adipor1, Adm, Adpgk, Adprhl1, Agtpbp1, Ahsa1, Ahsa2, Ahsg, Ak2, Akap8, Akt1, Alad, Aldh3a2, Aldh7a1, Alg9, Alox12, Alox12e, Alox5ap, Ambp, Ammecr1l, Amy1, Amz2, Anapc5, Anapc7, Angel2, Ank, Ank1, Ankrd23, Ankrd46, Anks3, Anln, Ano1, Anxa2, Anxa3, Ap1m2, Ap1s1, Ap2a1, Ap3m1, Ap3s1, Apbb3, Apex1, Apex2, Aplp1, Apoa4, Apoc1, Apoe, App, Aprt, Aqp1, Aqp5, Zbtb8os, Arcn1, Arf1, Arf2, Arf4, Arfrp1, Arg1, Arhgap18, Arhgap22, Arhgap45, Arhgef25, Arhgef7, Arid3b, Arl2, Arl2bp, Arl3, Arl4a, Armc10, Arnt, Arpc3, Arrb1, Arsa, Art3, As3mt, Asb6, Ascc2, Asf1a, Asf1b, Asgr1, Asns, Asph, Ate1, Atf2, Atf4, Atf5, Atg2b, Atg7, Atp11c, Atp2a2, Atp2b1, Atp5f1a, Atp5f1b, Atp5mc1, Atp5po, Atp6v0e2, Atp6v1d, Atxn3, Aurkb, Avpi1, B2m, B4galt1, Acot7, Baiap2l1, Banf1, Bax, Bcat1, Bcl6b, Bcl7b, Bclaf1, Bcs1l, Bend5, Bex1, Bgn, Bicd2 (PMID 17555576)
- Birc5, Bloc1s1, Bloc1s6, Blvra, Bnip3, Bola1, Bola2, Bop1, Borcs5, Braf, Brcc3, Brms1, Btg1, Bzw1, C1qtnf6, C1s1, C3, C80502, Cabin1, Cachd1, Cacna1g, Cacna1s, Cacnb3, Cacnb4, Cacybp, Calm1, Calr, Calr3, Camk1d, Capg, Capns1, Caprin1, Capza3, Ca2, Ca3, Ca4, Card10, Carhsp1, Casp2, Casp6, Cavin3, Cbfa2t3, Ccdc43, Ccdc50, Ccdc80, Ccdc91, Ccl11, Ccl21b, Ccn1, Ccnb2, Ccnd2, Ccnd3, Ccndbp1, Ccng1, Ccnl1, Ccpg1, Cct2, Cct3, Cct5, Cct7, Cd302, Cd320, Cd36, Cd37, Cd38, Cd3d, Cd53, Cd55, Cd55b, Cd59a, Cd68, Cd83, Cd8b1, Cdc20, Cdc26, Cdc37, Cdc37l1, Cdc42, Cdc6, Cdca4, Cdca7, Cdk1, Cdk18, Cdk6, Cdr2, Cdv3, Cdyl, Celf2, Cenpe, Cenpx, Cep68, Cep83, Ces2a, Cfb, Cfd, Cfdp1, Cfh, Cftr, Chek1, Foxn3, Chmp2a, Chst10, Chtf18, Cib1, Cirbp, Ckmt1, Cks1b, Cks2, Clcn4, Clic1, Clint1, Clk1, Clk4, Clmn, Clock, Clp1, Cltc, Cmpk1, Cmtm2b, Cnn1, Cnot4, Col18a1, Col1a1, Col26a1, Col4a1, Col5a1, Col6a3, Commd3, Cope, Coq5, Coro2b, Cox5a, Cox5b, Cox7a2, Cox7a2l, Cpa5, Cpe, Cpne8, Creb3l2, Crebzf, Crhr2, Crip1, Crispld2, Crls1, Crnkl1, Cryab, Cse1l, Csk, Csnk2a1, Cstb (PMID 17555576)
- Cstf3, Ctbs, Ctdspl, Ctps1, Ctsb, Ctsf, Ctsh, Ctsl, Cul5, Cutc, Cwc15, Cx3cl1, Cxxc5, Cyba, Cyc1, Cycs, Cyp21a1, Cyp2s1, Cyp4b1, Cyp7b1, Cysltr2, D17H6S56E-5, Dact2, Dap, Dazap1, Dazap2, Dctn2, Ddah2, Ddit4, Ddost, Ddr2, Ddx39a, Ddx3y, Ddx47, Ddx50, Ddx56, Defa29, Defa-rs2, Dennd2b, Deptor, Desi1, Dhfr, Dhrs3, Dhx15, Dhx30, Dhx35, Dhx40, Diaph3, Dimt1, Dkkl1, Dlat, Dlgap4, Dlx5, Dmtn, Dnajb1, Dnajb11, Dnajb4, Dnajb6, Dnajc3, Dnajc4, Dnajc5b, Dnase1, Dnm1l, Dok2, Dok3, Dolpp1, DP1, Dpagt1, Gpt, Dpf1, Dpp4, Drg2, Dsc2, Dst, Dtnb, Dtnbp1, Dtx1, Dus2, Dvl2, Dynll1, Dynlrb2, E2f6, E2f8, E4f1, Ebi3, Ebp, Ece2, Echdc3, Edc3, Edem1, Edn1, Eef1g, Eef2k, Efemp2, Efhd1, Efnb3, Eftud2, Egfr, Ehd3, Ei24, Eif1a, Eif1ax, Eif1b, Eif2s1, Eif3d, Eif3f, Eif3g, Eif3i, Eif3k, Eif4a3, Eif4e, Eif5, Eif6, Elavl1, Elmo3, Emc3, Emc6, Emp2, Enpp2, Enpp6, Entr1, Epb41l4a, Ephx1, Erbb3, Ergic1, Ergic3, Erh, Esr1, Etfrf1, Etohd2, Ets2, Etv4, Exosc10, Exosc5, Ext2, F7, F8, Fabp3, Fads1, Fam107b, Fam110a, Fam120b, Fam3d, Fancc, Fars2, Fbh1, Fbln2, Fbln5, Fbxl12, Fbxl3, Fbxo11 (PMID 17555576)
- Fbxw11, Fbxw4, Fen1, Fgd4, Fgfr1op2, Fgfrl1, Fh1, Fhl1, Fhl2, Fibp, Fkbp4, Flot1, Flywch2, Fmo1, Fnbp1l, Fnbp4, Fosl1, Foxo3, Fpgs, Fscn1, Fscn3, Fubp1, Fuca1, Fxyd4, Fzd7, Fzr1, G0s2, Gab1, Gad2, Gadd45g, Galc, Galns, Galnt2, Galnt3, Galt, Ganab, Gart, Gas1, Gata2, Gatad1, Gdf10, Gdf3, Gemin2, Gfap, Gfm1, Gga3, Ggct, Ghitm, Ghr, Gimap3, Git2, Gja1, Gjb5, Glb1, Glg1, Gli1, Glrx5, Glul, Glycam1, Gmip, Gnao1, Gnl3, Gorasp2, Gosr1, Gosr2, Got1, Gpld1, Gpnmb, Gpr35, Gpr83, Gps2, Gpsm2, Grap, Grb7, Grn, Gspt1, Gsr, Gsta2, Gstm3, Gstt2, Gtf2i, Gtpbp1, Gtpbp4, Guca2b, Gzmc, H19, H1f0, H1f2, H2-Ab1, H2az1, H2az2, H2-DMb1, H2-Eb1, H3f3b, Hars1, Hat1, Haus1, Hba-a1, Hbb-b2, Hbs1l, Hdac2, Hdac6, Hddc3, Helb, Hexa, Heyl, Hgf, Hgsnat, Hic2, Higd1a, Hint1, Hmg20a, Hmgb2, Hmgcs1, Hmgcs2, Hmgn1, Hmox1, Hnf4a, Hnrnpa3, Hnrnpab, Hnrnpl, Hnrnpu, Hoxd8, Hprt1, Hpx, Hs6st1, Hsd17b3, Hsp90aa1, Hsp90ab1, Hsp90b1, Hspa1l, Hspa4, Hspa4l, Hspa5, Hspa8, Hspb3, Hspd1, Hspe1, Hsph1, Hyal2, Hycc1, Hyi, Icmt, Icosl, Id1, Id2, Id4, Ier3ip1, Ifi30, Ifi44 (PMID 17555576)
- Ift20, Ift88, Igf1, Igf2, Igfbp4, Igfbp6, Il4, Il4i1, Il5, Ilk, Ing1, Ing4, Inhba, Inpp5a, Insl3, Insl6, Ints6, Ints6l, Ipo4, Irag2, Irf3, Irf7, Irf9, Irx3, Islr, Isoc2b, Isy1, Itga6, Itgb3, Itgb5, Itgb7, Itih3, Itih5, Itm2b, Itpr1, Ivns1abp, Jagn1, Jak1, Jam2, Jpt1, Jun, Junb, Jund, Kank3, Kars1, Kcnh2, Kcnj8, Kdelr2, Kdelr3, Kdm5b, Khdrbs3, Kif23, Kif4, Klf7, Klf9, Klhdc2, Klhl10, Klk1b26, Klk1b27, Klk1b3, Klk8, Klk9, Klkb1, Krt1, Krt17, Krt19, Krt5, Krt7, Krtcap3, Kyat3, Lamc2, Lamp2, Lancl1, Larp7, Lck, Ldb2, Ldha, Ldhb, Ldhc, Letm1, Lgals1, Lig1, Limk1, Lin37, Lin7b, Lmna, Lmod1, Lpcat4, Mboat2, Lpl, Lpp, Lrfn4, Lrp1b, Lrrc23, Lrrc41, Lrrfip2, Ltf, Lum, Ly6a, Ly6e, Lyn, Lysmd2, Lyzl1, Macf1, Macroh2a1, Maf1, Mageb18, Maged2, Magoh, Magohb, Manf, Map1lc3a, Map1lc3b, Map3k1, Map4, Map7, Mapk10, Mapk7, Mapt, Marcks, Matn2, Matr3, Mb, Mbd3, Mbnl1, Mcfd2, Mcl1, Mcm2, Mcm6, Mdh2, Mdk, Mdm2, Mdn1, Med11, Med28, Meig1, Men1, Mettl1, Mfap2, Mfap3, Mgat1, Mgst1, Midn, Mkln1, Mkrn2, Mlc1, Mlx, Mlxipl, Mmp2, Mmp3, Mmp9 (PMID 17555576)
- Morf4l2, Mpdu1, Mrpl13, Mrpl17, Mrpl2, Mrpl24, Mrpl3, Mrpl37, Mrpl39, Mrpl51, Mrpl57, Mrps18b, Mrps23, Mrps25, Mrps31, Mrps6, Msmo1, Mt1, Mtap, Mterf4, Mthfd1l, Mthfd2, Mtor, Mtss1, Mtx1, Mutyh, Mxi1, Myb, Mybl2, Mybpc2, Mydgf, Myg1, Myh6, Myh7, Myl1, Myl7, Myo18a, Myo1c, Myo7b, Myoz2, Naa16, Naalad2, Nans, Napa, Nat8, Nbr1, Ncam1, Ncapg2, Ncf4, Ncoa4, Ndrg2, Nectin1, Nedd1, Nek4, Nek6, Nelfcd, Nexn, Nf2, Nfic, Nfkbiz, Nherf1, Nid2, Nifk, Nkiras2, Nme1, Nme6, Nme8, Nnat, Nnmt, Nop58, Nomo1, Notch3, Npm3, Npy1r, Nqo1, Nr1i3, Nr2c1, Nr3c1, Nr4a1, Nradd, Nrbp1, Nrbp2, Nrm, Nsg2, Nsun6, Ntan1, Nucb1, Nucks1, Nudc, Nudt13, Nudt21, Nudt6, Nup35, Nus1, Nusap1, Oas1a, Oas1f, Oat, Ociad1, Odc1, Oga, Olfm1, Olfml3, Opa1, Oplah, Ormdl3, Os9, Osbpl1a, Osbpl5, Osr1, Otub2, Otud5, Oxct2b, Oxr1, P4ha2, P4hb, Pa2g4, Pacsin2, Padi2, Pafah1b2, Pak1, Pak1ip1, Pak4, Pals2, Pan2, Patl1, Pbk, Pbld1, Pcbp1, Pcbp3, Pcif1, Pck2, Pcna, Pcnt, Pcsk2, Pcx, Pdcd1, Pdcd2, Pde9a, Pdgfa, Pdia4, Pdk2, Pdlim1, Pdlim2, Pdxdc1, Pdxk, Pecr, Penk, Pepd, Pex1 (PMID 17555576)
- Pfdn5, Pfn2, Pgap2, Pgd, Pgf, Pgpep1, Pgrmc1, Pgrmc2, Pgs1, Phb1, Phb2, Phc2, Phf23, Phf5a, Phf7, Phgdh, Phkg2, Phospho2, Phpt1, Pick1, Piga, Pigc, Pigyl, Pin1, Pin4, Pink1, Pip5k1c, Pkd1, Pkib, Pklr, Pkn2, Pkn3, Pla2g10, Pla2g12b, Pla2g15, Pla2g2a, Pla2g2d, Pla2g7, Plagl1, Plek2, Plekha2, Plk2, Plpp3, Plrg1, Pltp, Pmfbp1, Pmm2, Pmpcb, Pnpla2, Pnpla3, Poglut2, Pold2, Pold4, Poll, Polr1d, Polr3f, Pomgnt1, Pomgnt2, Pop4, Popdc2, Postn, Pot1a, Ppan, Ppat, Ppcs, Pphln1, Ppih, Ppil2, Ppm1a, Ppm1b, Ppm1g, Ppp1r13b, Ppp1r15b, Ppp1r8, Ppp2r5e, Ppp3r1, Ppp4r1, PPP4R1L, Inpp5k, Ppt1, Pqbp1, Prap1, Prdx3, Prep, Prickle3, Prkacb, Prkar1a, Prkar1b, Prkca, Prkg1, Prl, Prl6a1, Prm3, Prmt7, Prpf31, Prpf38a, Prpf4b, Prpf8, Prps1, Prss2, Prss29, Psap, Psd3, Psenen, Psma1, Psma4, Psma6, Psmb2, Psmb3, Psmb4, Psmb5, Psmc2, Psmd7, Psrc1, Pstpip1, Ptbp2, Ptbp3, Ptch1, Ptgds, Ptger2, Ptger4, Ptges, Ptgr3, Ptk2, Ptms, Ptn, Ptpn1, Ptpn13, Ptpn21, Ptpn23, Ptpra, Ptprs, Pts, Pttg1, Pudp, Puf60, Pwwp2b, Pxk, Pxmp4, Pycr1, Pycr2, Pygm, Rab1a, Rab29, Rabggtb, Racgap1, Rad51ap1, Rad51b, Raet1c, Ralgapa1 (PMID 17555576)
- Ralgds, Ralgps1, Ramp1, Ranbp1, Rangap1, Rangrf, Rapsn, Rara, Rars1, Rasa2, Rasa4, Rasip1, Rassf1, Rassf7, Rbbp6, Rbck1, Mak16, Rbm3, Rbm39, Rbm8a, Rbms3, Rbp4, Rbpms, Rbx1, Rcbtb2, Rcor3, Rdh10, Reep3, Rere, Retnla, Retreg1, Slc50a1, Rgs11, Rgs5, Ripk3, Rlbp1, RNASET2, Rnf126, Rnf13, Rnf146, Rnf215, Rnf7, Rnh1, Rnpep, Rora, Rpa3, Rpgrip1, Rpl12, Rpl22, Rpl22l1, Rpl24, Rpl38, Rpp40, Rps27l, Rps6ka2, Rrp1b, Rrs1, Rsl1d1, Rsu1, Rtl8a, Rtn4, Ruvbl2, S100a13, S100a16, Samhd1, Sap18, Sar1a, Sardh, Satb1, Sav1, Scd1, Scg5, Scp2, Scpep1, Scyl1, Sdhb, Sec31a, Sec61a1, Sec63, Selenbp1, Selenop, Selenos, Sem1, Sema3f, Sergef, Serp1, Serpina12, Serpina1b, Serpinb5, Serpinf2, Serping1, Serpinh1, Sesn1, Set, Setd3, Setd7, Sf3b3, Sfrp1, Sfxn1, Sgms1, Sgo1, Sgsm3, Sh3bgrl3, Sh3gl1, Sh3glb2, Shcbp1, Shisa5, Shkbp1, Siah1a, Siah2, Sigmar1, Sin3b, Skap2, Skic2, Skic8, Slbp, Slc11a2, Slc14a2, Slc16a1, Slc20a1, Slc22a5, Slc25a11, Slc25a13, Slc25a33, Slc25a37, Slc25a4, Slc25a45, Slc25a5, Slc27a1, Slc2a1, Slc30a6, Slc30a9, Slc31a1, Slc34a3, Slc35a4, Slc35b1, Slc35b4, Slc36a2, Slc39a11, Slc39a5, Slc39a7, Slc40a1, Slc49a4, Slc51a, Slc6a6, Slc7a6, Slc7a7, Slc7a8, Slc9b2, Slco4a1 (PMID 17555576)
- Slurp1, Smad7, Smarcal1, Smarcb1, Smarcd2, Rexo2, Smoc1, Smpdl3a, Smpdl3b, Smtn, Snapc2, Snapc4, Sncg, Snrpa, Snrpa1, Snrpb, Snrpd1, Snrpe, Snx16, Snx4, Socs3, Socs5, Sod2, Sorl1, Sox4, Sox5, Spa17, Spag5, Spag6, Spart, Spata3, Specc1l, Spg7, Spint2, Spock2, Spred1, SPRR2A, Sprr2d, Spsb1, Spsb2, Spsb3, Spz1, Sqle, Sqstm1, Srm, Srp9, Srpk3, Srpra, Srprb, Srpx2, Srrt, Srsf1, Ssb, Ssr2, Ssr4, Sstr2, Ssu72, Stag2, Stambp, Stard7, Stat1, Stat2, Stfa2l1, Stim1, Stk11, Stk25, Stk32c, Stk36, Stmn1, Stom, Stra6, Strap, Stt3a, Stx17, Stx8, Sugp2, Sulf2, Supt4a, Supt5, Svs5, Synpo, Sytl2, Szrd1, Tacc3, Tada2a, Taf12, Taf5l, Taf6, Taf9, Taok1, Tars1, Tbk1, Tbrg4, Tceal8, Tcf3, Tcf4, Vps72, Tcn2, Tcp11, Tdg, Tecr, Tek, Tes, Tfcp2l1, Tfdp1, Tff1, Tgm2, Thap2, Thoc1, Thra, Thsd1, Thyn1, Tial1, Timm17a, Timm17b, Timm23, Timp3, Tiparp, Tjap1, Tjp1, Tk1, Tk2, Tle2, Tm4sf1, Tm9sf2, Tmed2, Tmed9, Tmem109, Tmem115, Tmem132a, Tmem135, Tmem144, Tmem176b, Tmem186, Tmem41b, Tmem53, Tmem62, Tmem9, Tnfaip2, Tnfrsf11b, Tnni2, Tns2, Tom1, Topors, Tox3, Tpd52, Tpi1, Tpm3, Tpp1, Tprg1l (PMID 17555576)
- Traf4, Traf7, Trak1, Tram2, Trem2, Triap1, Trim11, Trim27, Trmt1, Trp53, Trp53bp2, Trub2, Tsc1, Tspan8, Tspyl2, Tssc4, Tst, Ttc17, Ttc39c, Tuba1c, Tuba1b, Tuba8, Tubb5, Tulp2, Tulp4, Tusc3, Twist2, Txlna, Txn1, Txndc16, Txnrd1, Uba2, Uba7, Ubac1, Ubc, Ube2c, Ube2d3, Ube2f, Ube2h, Ube2j1, Ube2k, Ube2l3, Ubfd1, Ubl3, Ubl5, Ubqln4, Ubtd1, Ubtf, Uck2, Ucp2, Uimc1, Unc50, Uqcrb, Uqcrc1, Uqcrfs1, Uqcrq, Uroc1, Use1, Usp1, Usp10, Usp2, Usp8, Vamp2, Vash1, Vbp1, Vcp, Vdac1, Vgll4, Vldlr, Vps33a, Vps37a, Vps8, Was, Washc3, Wbp2, Wdr1, Wdr11, Wdr12, Wdr19, Wdr31, Wdr45, Wdr46, Wdr62, Wdr74, Wfdc2, Wnt4, Wsb2, Xab2, Xbp1, Xpnpep1, Xrcc1, Xrn2, Ybx3, Yipf1, Yju2b, Ywhab, Ywhae, Ywhah, Zc3h14, Zc3h3, Zdhhc5, Zfand5, Zfp106, Zfp207, Zfp354a, Zfp36, Zfp36l1, Zfp511, Zfp523, Zfp593, Zfpm1, Zfyve21, Zgpat, Zmynd11, Zup1 (PMID 17555576)
- Aacs, Acly, Acnat2, Acss2, Actg1, Adar, Adgrg3, Adgrv1, Adora1, Adrb2, Adss1, Afp, Ahr, Ajuba, Alas1, Alpl, Anpep, Arhgap24, Arid5b, Asb13, Atp1b1, Avpr1a, Bach2, Bbc3, Bcl3, Bcl6, Brap, Bst2, Camk2b, Carmil1, Casp3, Cbx2, Ccn2, Ccnd1, Cd163, Cd52, Cda, Cdh1, Cdk5rap1, Cdkn1a, Cebpb, Cebpd, Cemip2, Cenpa, Arap1, Chac1, Chd1l, Chka, Chordc1, Cited2, Clca1, Cldn1, Cldn2, Cldn3, Clec2h, Cmpk2, Col3a1, Comt, Coq8a, Coro1a, Creld1, Creld2, Cry1, Csad, Ctsc, Ctse, Cxcl1, Cxcl10, Cyp17a1, Cyp26a1, Cyp2b10, Cyp4f15, Cyp51, Cyp7a1, Cys1, Dbp, Dck, Dct, Ddc, Ddx60, Dhx58, Dio1, Dnajc12, Dusp1, Eepd1, Efna1, Egr1, Ehhadh, Eif2ak2, Elovl3, Elovl6, Eps8l2, Epsti1, Evi2a, F3, Fabp7, Fahd1, Fbxo21, Fgf21, Fkbp5, Fmo5, Fn1, Foxa3, Foxo1, Foxq1, Fpr2, Gadd45a, Gatm, Gbp4, Gbp6, Gca, Gck, Gclc, Gdap10, Gdf15, Gnat1, Gpcpd1, Gpr146, Grem2, Gsta4, Gstt3, Gtf2ird1, H3c15, Hamp2, Hdhd3, Herpud1, Hmgcr, Hsd17b2, Hspa1a, Hspa1b, Hspa2, Hspb1, Hspb8, Id3, Ifi205, Ifi27, Ifi35, Ifi47, Ifih1, Ifit1, Ifit2, Ifit3, Ifrd1, Igfbp1, Igtp, Iigp1, Il17ra, Il1r1, Il2rg, Inhbb (PMID 20937368)
- Inhbe, Insig2, Irf1, Irf6, Irgm1, Irgm2, Kcnk5, Klf10, Lama3, Lcn2, Lcp2, Lgals3bp, Lifr, Lima1, Lipg, Lpin1, Luc7l, Mafb, Manba, Map7d1, Mbd1, Mgp, Mid1ip1, Mmd2, Mme, Mnt, Morc3, Mpeg1, Mpst, Mpzl2, Mt2, Mustn1, Mvd, N4bp2l1, Nab2, Nabp1, Nampt, Nat8f5, Nav2, Ndrg1, Neat1, Nectin2, Neu2, Nfil3, Ngef, Nmi, Noct, Nr0b2, Nr1d1, Nrep, Nrg4, Nrp1, Nt5dc2, Oasl1, Oasl2, Osgin1, P4ha1, Parp12, Parp14, Parp9, Pde2a, Pde4b, Pdk4, Pdss1, Per1, Pfkfb3, Pik3c2a, Pkhd1, Plac8, Plin4, Plin5, Plk3, Plscr1, Pnkd, Pnpt1, Polr3g, Por, Ppp1r10, Ppp1r3c, Pptc7, Prkd3, Psmb9, Ptp4a1, Pum2, Ifi209, Rab30, Rab32, Rasl11b, Rassf5, Rcan1, Rgs16, Rgs2, Rhpn2, Rnf186, Rnf43, Rpia, Rsad2, Rtp4, S100a8, S100a9, Sbk1, Scara5, Sdf2l1, Sds, Serpina3g, Serpina3n, Serpinb1a, Serpinb9, Serpine2, Slc10a6, Slc15a3, Slc25a25, Slc25a30, Slc25a51, Slc34a2, Slc38a2, Slc3a1, Slc44a2, Slc45a3, Slfn1, Slfn8, Socs2, Spry2, Spsb4, St3gal5, Stard13, Steap4, Stk17b, Sucnr1, Sult1d1, Syne2, Syvn1, Tacc2, Tap1, Tat, Tbc1d24, Tcf21, Tfrc, Tgm1, Tgtp1, Thbd, Thrsp, Tiam2, Tifa, Tjp3, Tmsb10, Trim12a, Trim30d, Trim34a, Trp53bp1 (PMID 20937368)
- Trp53inp1, Tsc22d1, Tsc22d3, Tsku, Tubb2a, Tubb4b, Tubb6, Txnip, Uap1, Ube2l6, Ugcg, Ung, Usp18, Vcam1, Wsb1, Lyve1, Zbp1, Zbtb16, Zfp236, Zfp36l2, Zfp467, Zfyve26 (PMID 20937368)
- Fgf9 (PMID 24769059)

Tamoxifen results in increased expression of mRNA:
- Abcg5, Adam32, Adamts14, Adamts7, Adgrg2, Adgrv1, Adra2a, Adra2b, Adrb3, Adss1, Afp, Agap2, Ahnak, Akap12, Amer2, Arhgap10, Arl15, Arrdc2, Arsa, Ascl3, B4galt5, Bcl6, Bmp7, Bmyc, Bnc2, C8a, Cabyr, Cacna2d1, Capn9, Caskin2, Cblb, Ccdc8, Ccn1, Ccn2, Cdkl5, Cebpb, Cfap100, Chadl, Chst8, Cib3, Col16a1, Col24a1, Coq10b, Corin, Cpeb2, Cpm, Cpne2, Creb3l4, Crip2, Crygs, Csad, Csf1, Cxcr4, Cyp2d34, Cys1, Dab2ip, Dio2, Dmpk, Dpy19l3, Dsg1b, Dsg1c, Dstyk, Dusp8, Dync2li1, E2f2, Efr3b, Ehhadh, Enpp2, Entrep1, Epdr1, Epn2, Esm1, Etnk2, Fam107a, Fam13a, Fam151a, Fam163a, Fam171b, Fanca, Fkbp1b, Flnb, Flrt1, Frmd8, Frzb, Fzd2, Fzd7, Gad2, Galnt10, Gas7, Gdf15, Gdf6, Gem, Ggct, Gja1, Gpat3, Gpc1, Greb1, Gstp1, Gstp2, Hapln1, Heph, Hopx, Hr, Hspa1a, Hspa2, Htr1d, Htra1, Icosl, Id1, Ifi27l2b, Ift56, Igfbp7, Igfbpl1, Il12rb1, Il17ra, Inmt, Intu, Irf2bp2, Isyna1, Ivns1abp, Kcnab3, Kcnt1, Kif9, Kiss1, Klk1b27, Krt23, Krt4, Krt79, Ly6g6d, Lysmd2, Maml3, Map3k13, Mapkapk2, Marco, Mark1, Marveld3, Mbd5, Mdfic, Me3, Micall2, Mitf, Mn1, Mok, Mthfr, Myl7, Myom2, Myom3, Myrip, Nat8, Nat8f5 (PMID 25123088)
- Nedd9, Niban2, Nod1, Npr2, Nr4a2, Nrarp, Nrp2, Ntrk1, Obp2a, Ociad2, Omp, Osbpl3, Pbx3, Pcdhb21, Pcsk6, Pcyox1l, Pdk4, Peds1, Per1, Pgm1, Phf21b, Phlda3, Phldb1, Pllp, Plod2, Pofut3, Pparg, Ppfia3, Prr18, Prrx1, Prtn3, Ptgds, Ptpn5, Pycr1, Rbm20, Rbm24, Rbm3, Ren2, Rerg, Rgs12, Rgs7bp, Rgs9bp, Rhob, Rnf144a, Rnf145, Rpap3, Runx1, Samd5, Scgb1a1, Scgb1c1, Scrn1, Sdk1, Sdr39u1, Septin8, Serpina3a, Serpina7, Sertad4, Sfrp2, Sfrp5, Shisa2, Sipa1l1, Slc13a3, Slc1a5, Slc34a2, Slc38a5, Slc3a1, Slc5a11, Slc6a8, Slk, Smad9, Smtnl2, Sohlh1, Spats2, Spon1, Spon2, Spty2d1, Stat5a, Sulf2, Syde2, Syn2, Tcf21, Tff3, Thbs1, Tle3, Tmcc1, Tomm20l, Tomm40l, Trex2, Trim63, Tub, Tuba8, Tubb2b, Ubxn1, Usp2, Vasn, Vmn2r111, Wfdc2, Whrn, Zbtb8b, Zfp618, Zmynd12, Zmynd15 (PMID 25123088)
- Abraxas2, Alg2, Ap2m1, Bub1, C86807, Cdc34, Cdca7l, Cdkn1a, Csdc2, Cux2, Cyb5r1, Derl2, Fos, Foxj3, Gip, Igfbp2, Inhbb, Jph3, Mafk, Nelfe, Nr0b2, Nucb2, Palld, Poldip2, Prr15l, Qtrt1, Rfx2, Rhou, Rnf186, Rpf1, S100a14, Sfn, Sh3bp1, Slc25a37, Tcirg1, Tmsb4x, Ube2d2a, Ufsp2, Yju2, Zfp219 (PMID 17555576)
- Aldoa, Atf4, Atp5f1b, Atp5mc1, Ca2, Cct7, Cd24a, Ckb, Cnot4, Cycs, Dynll1, Eif1, Eif2s2, Glrx3, Hnrnpab, Hnrnpu, Hsp90aa1, Hspa5, Hspd1, Hspe1, Igf1, Krt13, Krt8, Ldha, Ly6e, Manf, Pgk1, Psma5, Psmb5, Ran, Serpinh1, Slc25a4, Slc25a5, Tubb4b, Txn1 (PMID 19400957)
- Gata3, Gfi1, Il4, Il4ra, Jak3, Junb, Nfatc1, Stat6 (PMID 19031437)
- Arg2, Gdf9, Gml2, Mmd2, Mmp9, Pign (PMID 22841776)
- C3, Gjb2 (PMID 12370124)
- Cyp2b10, Cyp2b9 (PMID 7771797)
- Hmgcr, Ldlr (PMID 35944649)
- Igf1r, Pgr (PMID 21138602)
- Pdgfra, Sox9 (PMID 24769059)
- Aicda (PMID 19139166)
- Cat (PMID 29974145)
- Esr1 (PMID 15236189)
- Fasn (PMID 23038002)
- Pik3r1 (PMID 20937368)
- Prl (PMID 15470002)
- Srebf1 (PMID 38191086)

Tamoxifen results in decreased expression of mRNA:
- A1bg, Abca4, Abcd1, Abhd15, Abhd2, Ablim1, ABP1, Acacb, Acot3, Acvr2b, Adgrf1, Ak7, Akr1c20, Aldh1b1, Alpl, Amhr2, Apcs, Apol7a, Apol7c, Apol9a, Apol9b, Arhgef19, Atp12a, Atp2b2, Atp6v0d2, Bbc3, Bex4, Btbd7, Ccl7, Ccr2, Cda, Cdcp1, Cdh19, Cebpa, Cga, Cgn, Clec2d, Cmpk2, Col20a1, Comt, Ctsc, Cux2, Cwf19l1, Cxcl10, Cxcl12, Cyb5r3, Cyp17a1, Cyp26b1, Cyp2a4, Cyp2c23, Cyp2c67, Cyp2c68, Cyp2d40, Cyp2f2, Cyp2g1, Cyp3a13, Cyp4f14, Cyp4f40, Cyp8b1, Dennd2d, Dnah11, Dnmt3a, Dnmt3b, Dntt, Dpf1, E2f3, Echdc3, Ect2, Elovl1, Eppk1, Fads1, Fads2, Fam110c, Fam184b, Fam53b, Fam89a, Fasn, Fgfr3, Fmo3, Fmo4, Fut8, Fzd8, G0s2, Gadd45a, Gata4, Gbp6, Glul, Gnat1, Grin3b, Gsto2, Gypc, Hao2, Hdhd2, Hhipl2, Hsbp1l1, Idi1, Ifit1, Igfals, Irf5, Irgm2, Itga5, Kbtbd12, Kcnk5, Kif22, Kmt5c, Lamb3, Leap2, Lhx6, Lhx9, Limd2, Lipn, Litaf, Llgl2, Ly6c1, Ly6e, Ly6f, Mas1, Mcu, Mogat2, Msmo1, Mup2, Mup5, Mup9, Myo5b, Nat8f1, Nav2, Ndrg1, Nectin3, Neu2, Nfe2, Nr1i3, Nup42, Oasl1, Olfm3, Or4c35, Or8u8, Oxa1l, P2rx5, P2ry4, Pax2, Pcsk9, Pemt, Pitx3, Pklr, Plekhg6, Pon1, Ppl, Prelid2, Prlr, Prom1 (PMID 25123088)
- Prss8, Pskh1, Pter, Ptk6, Pygo1, Rab32, Rasgef1c, Rcan2, Rd3, Rhbg, Ropn1l, Rsad2, S1pr1, Sag, Scrt1, Sh2b2, Sh3bp2, Sh3yl1, Slc16a5, Slc17a8, Slc1a2, Slc22a15, Slc26a10, Slc37a1, Slc4a9, Slc5a1, Slc6a9, Slc9b2, Slco2a1, Slco4a1, Smoc1, Snai3, Sned1, Spns2, Sqle, Sspo, St6gal1, Stap1, Stard4, Sucnr1, Tap1, Tbcel, Tfcp2l1, Tgm1, Tle6, Tlr5, Tm6sf2, Tm7sf2, Tmem108, Tmprss4, Tnfaip2, Tnnc1, Trim14, Tulp2, Wdr86, Zfp157, Zfp458, Zfp467, Zfp879, Zfpm1 (PMID 25123088)
- Abcd3, Actrt2, Art1, Bach2, Bckdha, Bmp2k, Cc2d1b, Cux1, Ddx4, Dlgap5, Dus3l, Ep400, Fam110b, Fmr1, Il7, Itga9, Jam3, Kif3a, Ldb1, Lgals8, Mdm4, Mfn2, Nadk, Natd1, Pln, Ppp5c, Psmd10, S100a1, Sart1, Serpina10, Setbp1, Sgtb, Sipa1, Sirt7, Slc15a2, Tcap, Tmt1b, Ttc9c, Zfp282, Zyx (PMID 17555576)
- App, Ca3, Cox7b, Cst3, Dcn, Hba-a1, Itm2b, Mgp, Selenop (PMID 19400957)
- Abcb1a, Ccl8, Cyp2e1, Il2, Nr2f1 (PMID 29974145)
- Mmp13, Mmp14, Mmp2, Mmp9 (PMID 19393235)
- Aqp1, Aqp9, Slc9a3 (PMID 23213263)
- Hmgcs2, Hsd3b5, Lipe (PMID 20937368)
- Clu (PMID 12370124)
- Dgat2 (PMID 23038002)
- Esr2 (PMID 21138602)
- Foxl2 (PMID 24769059)
- Ifng (PMID 19031437)
- Sall1 (PMID 20127799)
- Tgfb1 (PMID 19279558)
- Tlr9 (PMID 28811679)
- Vegfa (PMID 15067354)

Tamoxifen results in decreased activity of protein:
- Cyp1a1, Cyp1a2, Cyp1b1, Cyp2a4, Cyp2b10, Cyp2c29, CYP2C9, CYP2D6, Cyp2e1, Cyp3a11, CYP3A4 (PMID 18420780)
- Hnf4a, Nr2f1, Rora (PMID 20937368)
- Mmp13, Mmp2, Mmp9 (PMID 19393235)
- Nat2 (PMID 18280460)

Tamoxifen results in increased expression of protein:
- Ccna2, Ccnd1, Ccne1 (PMID 15642790)
- C3, Ltf (PMID 11390168)
- Hmgcr, Ldlr (PMID 35944649)
- Hsp90b1, Hspa1a (PMID 12460799)
- Cat (PMID 29974145)
- Erbb2 (PMID 21138602)
- Esr2 (PMID 19279558)
- Fasl (PMID 12721755)
- Il4 (PMID 19031437)
- Sox9 (PMID 24769059)

Tamoxifen results in decreased expression of protein:
- Cd36, Fabp4, Pparg (PMID 27358406)
- Cebpa, Ppara (PMID 25123088)
- Ifng, Tnf (PMID 19031437)
- Itgam, Itgax (PMID 28811679)
- Cyp2e1 (PMID 29974145)
- Foxl2 (PMID 24769059)
- Mki67 (PMID 15067354)
- Mmp14 (PMID 19393235)
- Vegfa (PMID 15781664)

Tamoxifen results in increased phosphorylation of protein:
- Mapk1, Mapk3 (PMID 23038002)
- Rb1, Rbl1 (PMID 15642790)
- Erbb2 (PMID 21138602)

Tamoxifen results in increased activity of protein:
- Mmp2, Mmp9 (PMID 19279558)
- Cdk2 (PMID 15642790)

Tamoxifen binds to protein:
- Esr1 (PMID 11162928)
- Esr2 (PMID 19913605)

Tamoxifen results in decreased phosphorylation of protein:
- Prkca, Prkcd (PMID 19393235)

Tamoxifen results in decreased secretion of protein:
- Alb (PMID 19279558)

Tamoxifen affects the localization of protein:
- Ccnd1 (PMID 15642790)

Interactions in context:
- [Carbon Tetrachloride co-treated with Tamoxifen] affects the expression of ABCG2 mRNA (PMID 29974145)
- Tamoxifen inhibits the reaction [Estradiol results in increased expression of AICDA mRNA] (PMID 19139166)
- Tamoxifen results in decreased phosphorylation of and results in decreased activity of AKT1 protein (PMID 19393235)
- ALDH1B1 protein affects the susceptibility to Tamoxifen (PMID 33007288)
- ESR1 protein mutant form inhibits the reaction [Tamoxifen results in decreased expression of AQP1 mRNA] (PMID 23213263)
- Tamoxifen inhibits the reaction [ESR1 protein mutant form results in decreased expression of AQP1 mRNA] (PMID 23213263)
- Tamoxifen inhibits the reaction [ESR1 protein mutant form results in decreased expression of AQP9 mRNA] (PMID 23213263)
- Tamoxifen inhibits the reaction [ESR1 protein mutant form results in decreased expression of AQP9 protein] (PMID 23213263)
- Tamoxifen inhibits the reaction [Dihydrotestosterone binds to and results in increased activity of AR protein] (PMID 20937368)
- Tamoxifen inhibits the reaction [manganese chloride results in increased expression of BAX protein] (PMID 29183790)
- Tamoxifen inhibits the reaction [manganese chloride results in decreased expression of BCL2 protein] (PMID 29183790)
- [Tamoxifen co-treated with BRCA1 protein mutant form] results in decreased expression of ESR1 protein (PMID 15750629)
- [ESR1 protein mutant form co-treated with Tamoxifen] results in increased expression of CAR2 mRNA (PMID 23213263)
- Tamoxifen inhibits the reaction [ESR1 protein mutant form results in decreased expression of CAR2 mRNA] (PMID 23213263)
- Tamoxifen inhibits the reaction [manganese chloride results in decreased expression of CAT protein] (PMID 29183790)
- Tamoxifen inhibits the reaction [Dietary Fats results in increased expression of CCL2 mRNA] (PMID 23038002)
- Tamoxifen inhibits the reaction [[Methionine deficiency co-treated with Choline deficiency] results in increased expression of CCL2 mRNA] (PMID 23038002)
- [Carbon Tetrachloride co-treated with Tamoxifen] affects the expression of CCL3 mRNA (PMID 29974145)
- [Allura Red AC Dye co-treated with Tamoxifen] results in increased expression of CCL4 mRNA (PMID 35468944)
- [Tamoxifen co-treated with Zearalenone] results in increased expression of CCND1 protein (PMID 30138655)
- Tamoxifen inhibits the reaction [Estradiol affects the expression of CCND1 mRNA] (PMID 9094091)
- Tamoxifen inhibits the reaction [Estradiol affects the expression of CCND3 mRNA] (PMID 9094091)
- [Carbon Tetrachloride co-treated with Tamoxifen] affects the expression of CCR2 mRNA (PMID 29974145)
- [Carbon Tetrachloride co-treated with Tamoxifen] affects the expression of CCR3 mRNA (PMID 29974145)
- PPARG mRNA promotes the reaction [Tamoxifen inhibits the reaction [Buthionine Sulfoximine results in increased expression of CD36 protein]] (PMID 27358406)
- PPARG mRNA promotes the reaction [Tamoxifen results in decreased expression of CD36 mRNA] (PMID 27358406)
- PPARG mRNA promotes the reaction [Tamoxifen results in decreased expression of CD36 protein] (PMID 27358406)
- Tamoxifen inhibits the reaction [Buthionine Sulfoximine results in increased expression of CD36 protein] (PMID 27358406)
- Tamoxifen inhibits the reaction [Fulvestrant results in increased expression of CD36 protein] (PMID 27358406)
- Tamoxifen inhibits the reaction [Dietary Fats results in increased expression of CPT1A mRNA] (PMID 23038002)
- Tamoxifen inhibits the reaction [[Methionine deficiency co-treated with Choline deficiency] results in increased expression of CPT1A mRNA] (PMID 23038002)
